Reactions and enzymes of one metabolic pathway
- 2-furoyl-CoA dehydrogenase (EC 1.3.99.8): 2-furoyl-CoA + H2O + acceptor = S-(5-hydroxy-2-furoyl)-CoA + reduced acceptor
   note: possibly intermediate; natural substrates, generic
   ids: KEGG R02987; MetaCyc 2-FUROYL-COA-DEHYDROGENASE-RXN; BRENDA BR36857
-  (EC 1.1.3): 2-(dihydroxymethyl)furan + dioxygen = 2-furoate + hydrogen peroxide + H+
   note: natural substrates
   ids: MetaCyc RXN-13100
- no enzyme assigned: furfural + H2O = 2-(dihydroxymethyl)furan
   note: natural substrates
   ids: MetaCyc RXN-15854
- no enzyme assigned: S-(5-hydroxy-2-furoyl)-CoA = 5-oxo-2-furoyl-CoA
   note: natural substrates
   ids: MetaCyc RXN-13095
- 2-furoate-CoA ligase (EC 6.2.1.31): ATP + 2-furoate + CoA = AMP + diphosphate + 2-furoyl-CoA
   note: natural substrates
   ids: KEGG R02986; MetaCyc 2-FUROATE--COA-LIGASE-RXN; BRENDA BR84
- no enzyme assigned: 5-oxo-2-furoyl-CoA + H2O = (2Z)-2-hydroxypent-2-enedioyl-CoA + H+
   note: natural substrates
   ids: MetaCyc RXN-13096
- no enzyme assigned: (2Z)-2-hydroxypent-2-enedioyl-CoA = 2-oxoglutaryl-CoA
   note: natural substrates
   ids: MetaCyc RXN-13097
- no enzyme assigned;  (EC 3.1.2): 2-Oxoglutaryl-CoA + H2O <=> 2-Oxoglutarate + CoA
   note: natural substrates
   ids: MetaCyc RXN-13098
Gene names in square brackets are Swiss-Prot proteins with that EC number.

Pathway: furfural degradation (MetaCyc pathway; reactions matched in BKMS-react)